PAK6 (p21 (RAC1) activated kinase 6)
Homo sapiens, CollecTRI2

Regulator class: candidate transcription cofactor
Content: signed links from curated resources and from text mining of abstracts (ExTRI2); counts in brackets are statements of an increase or a decrease

Activated targets (3):
- MMP9 (matrix metallopeptidase 9): ExTRI2; PMID 23258534
- CCND1 (cyclin D1): ExTRI2; PMID 32782556
- LAMA4 (laminin subunit alpha 4): ExTRI2; PMID 38055646

Repressed targets (4):
- CDH1 (cadherin 1): ExTRI2; PMID 32782556
- ESR1 (estrogen receptor 1): ExTRI2; PMID 11773441
- KIF11 (kinesin family member 11): ExTRI2; PMID 33098954
- RHOC (ras homolog family member C): ExTRI2; PMID 28486133

Targets with no sign in the literature, given a positive sign by the database's default rules (7):
- CTBP1 (C-terminal binding protein 1): ExTRI2; PMID 18184656
- CTNNB1 (catenin beta 1): ExTRI2; PMID 24352566
- LRRK2 (leucine rich repeat kinase 2): ExTRI2; PMID 29311810
- MIR4306 (microRNA 4306): ExTRI2; PMID 36423859
- PTPA (protein phosphatase 2 phosphatase activator): ExTRI2; PMID 38169846
- SIRT4 (sirtuin 4): ExTRI2; PMID 32194820
- SLC25A6 (solute carrier family 25 member 6): ExTRI2; PMID 32194820
